Reaction: delta-staphylobilin + formaldehyde + Fe(2+) + 5 Acceptor + 4 H2O = 5 a reduced two electron carrier + 4 O2 + Heme
Not balanced or not checked.
Compounds:
- delta-staphylobilin (MNXM1100736; metacycM:CPD-15534), C33H32N4O7, charge -2, SMILES C=CC1=C(C(=O)C2=C(C)C(CCC(=O)[O-])=C(/C=C3/NC(=O)C(C)=C3CCC(=O)[O-])N2)NC(/C=C2/NC(=O)C(C)=C2C=C)=C1C
- formaldehyde (MNXM1364673; chebi:16842), CH2O, charge 0, SMILES [H]C([H])=O
- Fe(2+) (MNXM1370983; chebi:29033), Fe, charge 2, SMILES [Fe+2]
- Acceptor (MNXM8975; keggC:C00028)
- H2O (WATER; mnx:WATER), H2O, charge 0, SMILES [H]O[H]
- a reduced two electron carrier (MNXM36; metacycM:Donor-H2), H4*, charge 0, SMILES [H][*]([H])([H])[H]
- O2 (MNXM735438; chebi:15379), O2, charge 0, SMILES O=O
- Heme (MNXM78362; seedM:cpd00028), C34H30FeN4O4, charge -2, SMILES C=CC1=C(C)C2=N/C1=C\C1=C(C)C(CCC(=O)[O-])=C3/C=C4\N=C(/C=C5/C(C)=C(C=C)/C(=C/2)N5[Fe]N13)C(C)=C4CCC(=O)[O-]

The same reaction in each source database:
- ModelSEED: 4 O2 + Heme + 2 H+ + 5 Donor-H2 = 4 H2O + Formaldehyde + Fe+2 + 5 Acceptor + 10-oxo-delta-bilirubin

Names: heme oxygenase (staphylobilin-producing)
EC numbers: 1.14.99.48 (heme oxygenase (staphylobilin-producing))
Source identifiers: ModelSEED rxn43821
MetaNetX MNXR185391
